Pathway figure: Central role of mitochondrial fitness on antiviral defenses: An advocacy for physical activity during the COVID-19 pandemic
Paper: The central role of mitochondrial fitness on antiviral defenses: An advocacy for physical activity during the COVID-19 pandemic. Johannes Burtscher, et al. Redox Biol. 2021 Jul;43:101976. PMC8062414, F1

Caption: Factors of mitochondrial fitness. Nutrients such as glucose or fatty acids enable tricarboxylic acid (TCA) cycle activity and oxidative phosphorylation (OXPHOS). During OXPHOS reactive oxygen species (ROS) are produced and ROS-levels are massively increased, when the OXPHOS system is dysfunctional. Mitochondria are directly involved in the innate immune response and inflammation by RIG-1 like receptor (RLR) activated mitochondrial antiviral signaling (MAVS) system and the NOD-, LRR- and pyrin domain-containing protein 3 (NLRP3) inflammasome interaction. Mitochondria can change their morphology by fusion or fission with functional implications, for example on mitochondrial localization, mitochondrial quality control or bioenergetics efficiency. They increase their numbers or density by mitochondrial biogenesis and control cell death and differentiation. An important alternative pathway to OXPHOS to generate energy in the form of adenosine triphosphate (ATP) is glycolysis.
